# Phosphatidylethanolamine Biosynthesis PE(11D5/9M5) (SMP0030339, PW031221)

Organism: Homo sapiens
Category: Metabolite Pathway / Metabolic

## Summary
Phosphatidylethanolamines (PE) are a class of phospholipids that incorporate a phosphoric acid headgroup into a diacylglycerol backbone. They are the second most abundant phospholipid in eukaryotic cell membranes, and contrary to phosphatidylcholine, it is concentrated with phosphatidylserine in the cell membrane's inner leaflet. In Homo sapiens, there exist two phosphatidylethanolamine biosynthesis pathways. In the visualization, all enzymes that are dark green in colour are membrane-localized. The first pathway synthesizes phosphatidylethanolamine from ethanolamine via the Kennedy pathway. First, the cytosol-localized enzyme choline/ethanolamine kinase catalyzes the conversion of choline into phosphocholine. Second, choline-phosphate cytidylyltransferase, localized to the endoplasmic reticulum membrane, catalyzes the conversion of phosphocholine to CDP-choline. Last, choline/ethanolaminephosphotransferase catalyzes phosphatidylcholine biosynthesis from CDP-choline. It requires either magnesium or manganese ions as cofactors. Phosphatidylethanolamine is also synthesized from phosphatidylserine at the mitochondrial inner membrane by phosphatidylserine decarboxylase. Phosphatidylserine, itself, is synthesized using a base-exchange reaction with phosphatidylcholine. This reaction is catalyzed by phosphatidylserine synthase which is located in the endoplasmic reticulum membrane.

## Reactions
1. Ethanolamine + Adenosine triphosphate => Adenosine diphosphate + Hydrogen Ion + O-Phosphoethanolamine; enzyme: Choline kinase alpha (CHKA); EC 2.7.1.82
2. Cytidine triphosphate + O-Phosphoethanolamine => CDP-Ethanolamine + Pyrophosphate; enzyme: Ethanolamine-phosphate cytidylyltransferase (PCYT2); EC 2.7.7.14
3. CDP-Ethanolamine + DG(11D5/9M5/0:0) => Cytidine monophosphate + PE(11D5/9M5); enzyme: Choline/ethanolaminephosphotransferase 1 (CEPT1)
4. L-Serine + PC(11D5/9M5) => Choline + PS(11D5/9M5); enzyme: Phosphatidylserine synthase 1 (PTDSS1); EC 2.7.8.-
5. PS(11D5/9M5) => PE(11D5/9M5) + Carbon dioxide; enzyme: Phosphatidylserine decarboxylase proenzyme (PISD)

## Linked pathways
Phosphatidylcholine Biosynthesis via PC(11D5/9M5)

## Proteins
Phosphatidylserine synthase 1 (PTDSS1, P48651); Phosphatidylserine decarboxylase proenzyme (PISD, Q9UG56); Ethanolamine-phosphate cytidylyltransferase (PCYT2, Q99447); Choline/ethanolaminephosphotransferase 1 (CEPT1, Q9Y6K0); Choline kinase alpha (CHKA, P35790)

## Metabolites
Adenosine diphosphate; Adenosine triphosphate; CDP-Ethanolamine; Carbon dioxide; Choline; Cytidine monophosphate; Cytidine triphosphate; DG(11D5/9M5/0:0); Ethanolamine; Hydrogen Ion; L-Serine; O-Phosphoethanolamine; PC(11D5/9M5); PE(11D5/9M5); PS(11D5/9M5); Pyrophosphate

## References
PMID 22791820, PMID 10893425, PMID 19915674, PMID 1618328, PMID 16554811, PMID 15489334, PMID 9083101, PMID 14702039